# COP9 signalosome complex subunit 8
KEGG ortholog K12181
Symbol: COPS8, CSN8

Functional classification
* KEGG Orthology (KO) > Brite Hierarchies > Protein families: genetic information processing > Ubiquitin system
* Ubiquitin system > Deubiquitinating enzyme (DUB) > UBL-specific proteases (ULPs) > COP9 signalosome (CSN) complex

Genes in model organisms
* Homo sapiens (human): COPS8
* Mus musculus (house mouse): Cops8
* Drosophila melanogaster (fruit fly): CSN8
* Arabidopsis thaliana (thale cress): COP9
* Rattus norvegicus (rat): Cops8
* Danio rerio (zebrafish): cops8
* Oryza sativa japonica (Japanese rice): 4335854

References
* Groisman R et al. The ubiquitin ligase activity in the DDB2 and CSA complexes is differentially regulated by the COP9 signalosome in response to DNA damage. Cell 113:357-67 (2003) doi:10.1016/S0092-8674(03)00316-7
